Organism: Homo sapiens

Regulation collected from pathway and interaction resources:
1. ULK1 (Serine/threonine-protein kinase ULK1) activates [this gene product] [ARN, HINT, InnateDB, IntAct, KEGG, Lit-BM-17, PhosphoSite, SIGNOR, SPIKE; PMID 19211835, 19225151, 20562859, 23524951, 25686248, 32707033, 33422265, 35271311, 23392225, 26118643, 19597335]
2. ATG13 (Autophagy-related protein 13) activates [this gene product] [HINT, InnateDB, IntAct, KEGG, Lit-BM-17, SIGNOR, SPIKE; PMID 19225151, 19597335, 20562859, 30669939, 33368531, 35271311, 23392225, 19211835]
3. ATG101 (Autophagy-related protein 101) activates [this gene product] [HINT, InnateDB, IntAct, KEGG, Lit-BM-17; PMID 19597335, 20562859, 33961781, 35271311, 23392225]
4. PTK2 (Focal adhesion kinase 1) acts on [this gene product] [HINT, HPRD, InnateDB, PhosphoPoint; PMID 10769033, 12221124]
5. ULK2 (Serine/threonine-protein kinase ULK2) activates [this gene product] [ARN, HINT, InnateDB; PMID 19225151, 20562859]
6. ATF2 (Cyclic AMP-dependent transcription factor ATF-2) acts on [this gene product] [SPIKE; PMID 15618023]
7. PTK2B (Protein-tyrosine kinase 2-beta) acts on [this gene product] [HPRD, Lit-BM-17, PhosphoPoint; PMID 10769033]
8. ATF2 (Cyclic AMP-dependent transcription factor ATF-2) regulates transcription of [this gene product] [PAZAR; PMID 15618023]
9. SP1 (Transcription factor Sp1) regulates transcription of [this gene product] [PAZAR; PMID 15618023]
10. hsa-miR-224* targets the mRNA of [this gene product] [miRTarBase; PMID 26536662, 27615604]
11. hsa-miR-10a-3p targets the mRNA of [this gene product] [ncRDeathDB; PMID 22348345]
12. hsa-miR-10a-5p targets the mRNA of [this gene product] [ncRDeathDB; PMID 22348345]
13. hsa-miR-130b* targets the mRNA of [this gene product] [ncRDeathDB; PMID 23451058]
14. hsa-miR-130b-3p targets the mRNA of [this gene product] [ncRDeathDB; PMID 23451058]
15. hsa-miR-133b targets the mRNA of [this gene product] [miRTarBase; PMID 23451058]
16. hsa-miR-193b-3p targets the mRNA of [this gene product] [ncRDeathDB; PMID 23622248]
17. hsa-miR-193b-5p targets the mRNA of [this gene product] [ncRDeathDB; PMID 23622248]
18. hsa-miR-20;hsa-miR-20a targets the mRNA of [this gene product] [miRTarBase; PMID 26829385]
19. hsa-miR-20b-5p targets the mRNA of [this gene product] [miRTarBase; PMID 26829385]
20. hsa-miR-375-3p targets the mRNA of [this gene product] [ncRDeathDB; PMID 22135297]
21. hsa-miR-96 targets the mRNA of [this gene product] [ncRDeathDB; PMID 22135297]
22. hsa-miR-96-3p targets the mRNA of [this gene product] [ncRDeathDB; PMID 22135297]
23. Phosphorylation at Ser943 by ULK1 [PhosphoSite]
24. Phosphorylation at Ser986 by ULK1 [PhosphoSite]
25. Phosphorylation at Ser1323 by ULK1 [PhosphoSite]
26. Binding partners, no direction known: ATG12 [HINT, SPIKE; PMID 17353931, 35271311, 17145710]; ATG5 [IntAct, Lit-BM-17; PMID 23262492, 23392225]; C9orf72 [IntAct, KEGG; PMID 27334615]; CTNNB1 [ARN, Lit-BM-17; PMID 22751121]; GABARAP [ELM, HINT; PMID 31053714, 20562859, 28253953]; HSBP1 [SPIKE; PMID 20562859]; MAP1LC3A [ELM, HINT; PMID 31053714, 24290141, 28253953]; MAP1LC3B [ELM, HINT; PMID 31053714, 24290141, 28253953]; MAP1LC3C [ELM, HINT, SPIKE; PMID 31053714, 20562859, 24290141, 28253953]; RBMX [SPIKE; PMID 20562859]; RPA1 [SPIKE; PMID 20562859]; RPA2 [SPIKE; PMID 20562859]; SAFB [SPIKE; PMID 20562859]; SAFB2 [SPIKE; PMID 20562859]; SMCR8 [SPIKE; PMID 20562859]; TBKBP1 [HINT, InnateDB; PMID 21903422, 30853402]; VAPA [ELM, HINT; PMID 29628370, 33961781, 35271311]; YLPM1 [SPIKE; PMID 20562859]

Intercellular roles and location: intracellular

Target: RB1CC1
Identifier: Q8TDY2
Protein name: RB1-inducible coiled-coil protein 1